Polypeptide chain elongation in Listeria monocytogenes serotype 4b (strain CLIP80459)

Class: Protein biosynthesis

Member: Elongation factor P, gene efp (Lm4b_01363), UniProt C1L2R1
  Location: Cytoplasm
  Function: Involved in peptide bond synthesis. Stimulates efficient translation and peptide-bond synthesis on native or reconstituted 70S ribosomes in vitro. Probably functions indirectly by altering the affinity of the ribosome for aminoacyl-tRNA, thus increasing their reactivity as acceptors for peptidyl transferase.
  Evidence for the pathway: by sequence model
